Possible Homo sapiens genes, matched automatically to the figure's text: PIK3CA, PIK3CB, PIK3CD, PIK3CG, PIK3R3, PIK3R4, PIK3R5, PIK3R6, PIK3R1, PIK3R2, AKT1, AKT2, AKT3, TLR4, AGER, MOK, NFKB1, HMGB1, EPHB2, MAPK1, MAPK3, TNF

Caption: Pathogenesis of HMGB1 in atopic dermatitis. After the skin of patients with atopic dermatitis is damaged by impairment of the skin barrier, microbial infection or scratch, keratinocytes (KCs) produce HMGB1, which binds to Toll-like receptor 4 (TLR4) and the receptor for advanced glycation end products (RAGE) on the surface of KCs, after which the phosphoinositide 3-kinase (PI3Ks)/AKT serine/nuclear factor-κB (PI3K/AKT/NF-κb) pathway or the extracellular regulated protein kinase (ERK)/NF-κB pathway is activated. This leads to the production of the proinflammatory cytokines interleukin-6 (IL-6) and tumour necrosis factor-alpha (TNF-α). In contrast, HMGB1 binds to TLR4 or RAGE located on the surface of T helper 2 (Th2) cells, which promotes the activation and secretion of IL-6 by Th2 cells and promotes an immune response in patients with atopic dermatitis during disease progression
Paper: HMGB1: new biomarker and therapeutic target of autoimmune and autoinflammatory skin diseases. Jinrong Fan, et al. Front Immunol. 2025;16(NA). PMC12040678, F4
Pathway figure: Pathogenesis of HMGB1 in atopic dermatitis
